PSME3: innate immunity interactions
Curated in InnateDB. Organism: Homo sapiens.

BBS2 interacts with PSME3 (physical association). two hybrid, PMID 25416956